# Immunoglobulin superfamily, MyBP
Organism: Homo sapiens
Source: UniProt family, family

Members (5):
MYBPC1, MYBPC2, MYBPC3, MYBPH, MYBPHL